Polyene Phosphatidylcholine Ameliorates High Fat Diet-Induced Non-alcoholic Fatty Liver Disease via Remodeling Metabolism and Inflammation
Polyene Phosphatidylcholine Ameliorates High Fat Diet-Induced Non-alcoholic Fatty Liver Disease via Remodeling Metabolism and Inflammation. Yang Lu, et al. Front Physiol. 2022;13:810143. PMC8918669, F5

PPC improves NAFLD by regulating hepatic metabolism and inflammation in HFD mice. The flow chart shows the Non-alcoholic fatty liver disease pathway (mmu04932) in KEGG. Genes identified as DEGs between HFD and HFD + PPC in our study are marked in red frames (upregulated) and green frames (downregulated), while others are marked in blank frames.

Automatic matches of the figure's words to Mus musculus gene names (unchecked): Ng, xn, Dre, te, App, ci, ba
